Pathway figure: Metabolism of an Alkylated Polycyclic Aromatic Hydrocarbon 5-Methylchrysene in Human Hepatoma (HepG2) Cells
Paper: Metabolism of an Alkylated Polycyclic Aromatic Hydrocarbon 5-Methylchrysene in Human Hepatoma (HepG2) Cells. Meng Huang, et al. Chem Res Toxicol. ;28(10):2045-2058. PMC4709222, S2
Text mining of the figure suggests these Homo sapiens genes: COMT, CNR1

Caption: aThe numbers for each metabolite correspond to the metabolites labeled in the UV and fluorescence chromatograms in .
